disc1 (ZFIN:ZDB-GENE-090122-1)
Organism: Danio rerio
Type: Gene Ontology causal activity model

Annotated activities:
- disc1 acts causally upstream of or within neural crest cell migration [PMID 19570850]
- disc1 acts causally upstream of or within regulation of gastrulation [PMID 21859895]
- disc1 acts causally upstream of or within hypothalamus development [PMID 28334933]
- disc1 acts causally upstream of or within brain development [PMID 22099458]
- disc1 acts causally upstream of or within embryonic cranial skeleton morphogenesis [PMID 18996920]
- disc1 acts causally upstream of or within nervous system development [PMID 21859895]
- disc1 acts causally upstream of or within glial cell differentiation [PMID 19570850]
- disc1 acts causally upstream of or within cartilage development involved in endochondral bone morphogenesis [PMID 21931719]
- disc1 acts causally upstream of or within oligodendrocyte cell fate specification [PMID 18996920]
- disc1 acts causally upstream of or within multicellular organismal response to stress [PMID 28334933]
- disc1 acts causally upstream of or within convergent extension involved in gastrulation [PMID 21859895]
- disc1 acts causally upstream of or within eurydendroid cell differentiation [PMID 18996920]